PHO80
Saccharomyces cerevisiae, iPTMnet

Note: the organism is that of the substrates

Substrates (phosphorylation sites) (3):
- PHO80 (Pho80p): S234 (PhosphoGRID); S267 (PhosphoGRID); PMID 15057567
- PHO4 (phosphate-sensing transcription factor PHO4): S100 (PhosphoGRID); S114 (PhosphoGRID); S128 (PhosphoGRID); S152 (PhosphoGRID); S223 (PhosphoGRID); PMID 11237614, 16825185, 8539622, 18407956, 19779198, 19795423, 19823750, 21177495, 14624238, 17330950
- RIM15 (protein kinase RIM15): T1075 (PhosphoGRID); PMID 16308562, 18407956
